Caption: Schematic model for the action mechanism of lithium. Once internalized, lithium results in the activation of the canonical Wnt signaling pathway, promoting AMPK activation. Both AMPK and the Wnt pathway activation can trigger the upregulation of neuronal Glut3, resulting in glucose metabolism restoration by the stimulation of glucose uptake, increased glycolysis, and elevated ATP levels. Dashed lines indicate the participation of several proteins.
Paper: Lithium Enhances Hippocampal Glucose Metabolism in an In Vitro Mice Model of Alzheimer’s Disease. Camila Gherardelli, et al. Int J Mol Sci. 2022 Aug;23(15):8733. PMC9368914, F6
Pathway figure: Lithium Enhances Hippocampal Glucose Metabolism in an In Vitro Mice Model of Alzheimer’s Disease
